KEAP1
Organism: Homo sapiens
Identifier: Q14145
Protein name: Kelch-like ECH-associated protein 1

Regulation collected from pathway and interaction resources:
1. NFE2L2 (Nuclear factor erythroid 2-related factor 2) inhibits KEAP1 [BioGRID, DOMINO, ELM, HINT, HPRD, IntAct, KEGG, Lit-BM-17, SPIKE, Wang; PMID 11909699, 14585973, 15985429, 16006525, 18757741, 20463144, 20486933, 23066931, 23645672, 23722832, 23857982, 24130096, 24512214, 26536456, 27091842, 28533375, 28939422, 29423025, 30122040, 30465941, 30576774, 30793592, 31941496, 32057361, 32159343, 34815381, 34894983, 35380342, 36038548, 36165926, 36333711, 36507835, 36657316, 36989811, 37800948, 16888629, 14517290, 15475350, 15572695, 15601839, 17015834, 19706542, 20599909, 21262351, 21383067, 22215675, 22302998, 22331464, 23727018, 23986495, 24322982, 25582950, 28638054, 29033244, 29792731, 30383469, 30473361, 30692632, 31169361, 31262713, 31851823, 32911434, 33065433, 33683866, 34526658, 34591642, 35088844, 36965071, 37187359, 11439354, 9887101, 21988832, 25684205, 35512704, 39009827, 12145307, 16449638, 16790436, 17462537, 17822677, 18387606, 18417180, 19920073, 20027226, 20421418, 20484052, 22245129, 22448038, 22558124, 23382044, 24011591, 24704364, 25628777, 26078718, 27212020, 28186440]
2. SQSTM1 (Sequestosome-1) inhibits KEAP1 [BioGRID, HINT, HuRI, InnateDB, IntAct, Lit-BM-17, NRF2ome; PMID 21482715, 23117207, 23242280, 23795962, 32075457, 33397898, 33603948, 19615732, 20173742, 20378532, 20421418, 20452972, 20562859, 24011591, 25910212, 28380357, 31169361, 34591642, 25416956, 32296183, 39009827, 20495340, 24322982, 25939382, 26043024, 27631370]
3. DPP3 (Dipeptidyl peptidase 3) inhibits KEAP1 [HINT, HuRI, IntAct, SIGNOR; PMID 19615732, 33961781, 34591642, 21516116, 25416956, 32296183, 35278345]
4. PTMA (Prothymosin alpha) inhibits KEAP1 [HINT, HuRI, IntAct, Lit-BM-17, NRF2ome; PMID 23318954, 25582950, 25416956, 32296183, 15657435]
5. PGAM5 (Serine/threonine-protein phosphatase PGAM5, mitochondrial) acts on KEAP1 [HINT, NRF2ome; PMID 19615732, 34591642, 17046835]
6. HSP90AB1 (Heat shock protein HSP 90-beta) inhibits KEAP1 [Lit-BM-17, NRF2ome; PMID 26517842, 20864537]
7. BAP1 (Ubiquitin carboxyl-terminal hydrolase BAP1) activates KEAP1 [SIGNOR; PMID 35052618]
8. CAND1 (Cullin-associated NEDD8-dissociated protein 1) acts on KEAP1 [NRF2ome; PMID 16449638]
9. CSNK2A1 (Casein kinase II subunit alpha) inhibits KEAP1 [HuRI, NRF2ome; PMID 20864537]
10. PRKCE (Protein kinase C epsilon type) acts on KEAP1 [PhosphoSite, Sparser, iPTMnet; PMID 24127568]
11. PRKCG (Protein kinase C gamma type) inhibits KEAP1 [SPIKE; PMID 12198130]
12. PTGS2 (Prostaglandin G/H synthase 2) inhibits KEAP1 [NRF2ome; PMID 15917255]
13. hsa-miR-141-3p targets the mRNA of KEAP1 [miRTarBase; PMID 23045278, 24628843]
14. hsa-miR-129 targets the mRNA of KEAP1 [miRTarBase; PMID 33569456]
15. hsa-miR-200a-3p targets the mRNA of KEAP1 [miRTarBase; PMID 21914820]
16. hsa-miR-26b* targets the mRNA of KEAP1 [miRTarBase; PMID 32104267]
17. hsa-miR-7-5p targets the mRNA of KEAP1 [miRTarBase; PMID 26453926]
18. hsa-miR-941 targets the mRNA of KEAP1 [miRTarBase; PMID 32102665]
19. Phosphorylation at Ser599 by PRKCE [PhosphoSite, Sparser; PMID 24127568]
20. Phosphorylation at Ser602 by PRKCE [PhosphoSite, Sparser; PMID 24127568]
21. Binding partners, no direction known: ACTB [Adhesome, Wang; PMID 14764898]; AMER1 [ELM, HINT; PMID 22215675, 17510365]; BPTF [ELM, HPRD, Lit-BM-17, SPIKE; PMID 23892546, 15379550]; ETF1 [HINT, HPRD, HuRI, IntAct, SPIKE; PMID 19615732, 16189514, 25416956, 32296183]; FAM117B [HINT, HuRI, IntAct; PMID 36719368, 25416956, 32296183]; GABARAPL1 [SPIKE; PMID 20562859]; GABARAPL2 [SPIKE; PMID 20562859]; GYPA [HINT, HuRI, IntAct; PMID 25910212, 31515488, 32296183]; HSP90AA1 [HINT, Lit-BM-17; PMID 26517842, 35088844, 24127568]; KEAP1 [BioGRID, HINT, InnateDB; PMID 30323285, 15983046, 17254749, 20599909, 23647822, 23722832, 24504667, 28315327, 29927029, 31682434, 31851823, 32292559, 32435379, 32814905, 33337880, 33683866, 35108001, 35306364, 37917529]; KLHL2 [HINT, HuRI, IntAct; PMID 30190310, 33961781, 32296183]; KLHL3 [HINT, IntAct; PMID 33961781, 32296183]; LSM3 [HuRI, IntAct; PMID 25416956, 32296183]; MAD2L1 [HINT, HuRI, IntAct; PMID 19615732, 25416956, 31515488, 32296183]; MAP1LC3A [SPIKE; PMID 20562859]; MAP1LC3B [SPIKE; PMID 20562859]; MCMBP [HINT, HuRI; PMID 19615732]; NFE2L1 [HINT, IntAct, Lit-BM-17; PMID 21262351, 35044719, 21988832, 16687406, 24127568]; NIBAN2 [HINT, IntAct; PMID 19615732, 31262713]; PALB2 [HINT, HuRI, IntAct; PMID 22331464, 26649820, 33961781, 34591612, 32296183]; PRKAG1 [HuRI, IntAct; PMID 25416956, 32296183]; RELA [HINT, InnateDB, Lit-BM-17; PMID 21262351, 21988832]; TENT5A [HPRD, SPIKE; PMID 15231748, 16713569]; TSC22D4 [HINT, IntAct, Lit-BM-17; PMID 19615732, 33961781, 21988832, 23382044, 26186194]; WDR83 [HuRI, IntAct; PMID 25416956, 31515488, 32296183]

Intercellular roles and location: intracellular, intracellular intercellular related, receptor
SIGNOR pathways: GPCR_HCC; Hepatocellular Tumor